Pathway figure: Working model to propose ABC-transporter mediated cholesterol efflux reduces the pro-inflammatory immune response that initially occurs from T
Paper: Cholesterol Efflux Decreases TLR4-Target Gene Expression in Cultured Macrophages Exposed to T. brucei Ghosts. Lawrence Fernando, et al. Microorganisms. 2024 Aug;12(8). PMC11357207, F4
Candidate Homo sapiens genes, from OCR of the figure and alias matching: TLR4, ABCA1, ABCG1

Caption: Working model to propose ABC-transporter mediated cholesterol efflux reduces the pro-inflammatory immune response that initially occurs from T. brucei infection. (Left panel) Functional ABCA1 and ABCG1 efflux cholesterol upon interaction with apoAI and HDL, which promotes lipid raft disruption. During T. brucei infection, ligands on the parasite surface bind to macrophage surface TLR4. However, TLR4 translocation to lipid rafts becomes minimized upon enhanced macrophage ABCA1/apoAI- and ABCG1/HDL-mediated cholesterol efflux. The reduced abundance of lipid rafts in macrophages attenuates activation of the TLR4 signaling pathway, weakening the host pro-inflammatory immune response that normally occurs in T. brucei infection. (Right panel) Impaired ABCA1/apoAI- and ABCG1/HDL-mediated cholesterol efflux in macrophages stabilizes lipid rafts within macrophages, enhancing TLR4 translocation and causing robust activation of the TLR4 signaling pathway in response to T. brucei ligands, which results in a strong host pro-inflammatory immune response
